Relations of Homo sapiens SLC1A5 in Comparative Toxicogenomics Database, through Pathway Commons
This database curates links between chemicals and genes. Its gene-to-gene pairs are inferred by rule, often only because both genes are linked to the same chemical, so the cited papers may not show a direct effect.

SLC1A5 changes the state of EIF4EBP1 [PMID 33781819]; RPS6KB1 [PMID 33781819].
SLC1A5 controls expression of CCND1 [PMID 33781819]; PCNA [PMID 33781819].
SLC1A5 has its expression controlled by FGF2 [PMID 37664457]; NAT10 [PMID 35877022]; PIK3CA [PMID 20453058].
SLC1A5 has its state changed by OGA.
SLC1A5 is affected by (S)-colchicine [PMID 24211769]; 1,1,1-Trichloro-2-(o-chlorophenyl)-2-(p-chlorophenyl)ethane [PMID 19371625]; 17alpha-ethynylestradiol [PMID 18936297, 20170705]; 17beta-estradiol [PMID 23019147, 27514991, 31614463, 32145629]; 4,4'-sulfonyldiphenol [PMID 31945527, 34186270]; Arsenic [PMID 25304211]; Bardoxolone methyl [PMID 35929395]; FR900359 [PMID 37730182]; Resveratrol [PMID 19371625]; S-(1,2-dichlorovinyl)-L-cysteine [PMID 33725128]; T-2 toxin [PMID 31863870]; acrylamide [PMID 32763439]; adenine [PMID 24211769]; aflatoxin B1 [PMID 22100608, 25378103]; alpha phellandrene [PMID 25075043]; beauvericin [PMID 32407736]; benzo[a]pyrene [PMID 20106945, 21632981, 22228805, 27901495, 32234424]; benzoates [PMID 29472718]; beta-naphthoflavone [PMID 32858204]; bisphenol A [PMID 17010207, 19371625, 20170705, 21786754, 29275510, 30903817 and 3 more]; bisphenol F [PMID 34186270]; cadmium dichloride [PMID 25596134]; caffeine [PMID 35688186]; chloroacetaldehyde [PMID 25596134]; chloropicrin [PMID 26352163].
SLC1A5 is affected by cidofovir anhydrous [PMID 25596134]; cisplatin [PMID 21080177, 24211769, 25596134]; clodronic acid [PMID 25596134]; cobalt dichloride [PMID 19320972]; colforsin daropate hydrochloride [PMID 37385477]; coumarin [PMID 35688186]; cyclosporin A [PMID 20106945, 21632981, 24907557, 25562108, 25596134]; deoxynivalenol [PMID 31863870]; dioxygen [PMID 25596134]; disodium selenite [PMID 24383545]; doxorubicin [PMID 29803840]; enniatin [PMID 32407736]; enzyme inhibitor [PMID 23301498]; etoposide [PMID 24211769]; genistein [PMID 17010207, 19371625, 23019147]; hydroxyurea [PMID 24211769]; ifosfamide [PMID 25596134]; ivermectin [PMID 32959892]; lamivudine [PMID 15784690]; methylmercury chloride [PMID 28001369]; mitomycin C [PMID 24211769]; ochratoxin A [PMID 30559759]; paracetamol [PMID 29067470, 33387578]; perfluorononanoic acid [PMID 32588087]; perfluorooctane-1-sulfonic acid [PMID 32588087, 36864359].
SLC1A5 is affected by ribonucleotide; sodium arsenite [PMID 31170414, 33781819]; sulforaphane [PMID 31838189]; sunitinib [PMID 31533062]; titanium dioxide [PMID 30910687]; tunicamycin [PMID 29453283]; valproic acid [PMID 29154799, 37385477]; zearalenone [PMID 19371625]; zidovudine [PMID 15784690]; zinc dichloride [PMID 18947441]; zoledronic acid [PMID 25596134].